Pararosaniline pamoate (USAN)
KEGG drug D05361
Also called: Pararosaniline embonate (INN); Pararosaniline pamoate dihydrate

Properties
Formula: (C19H17N3)2. C23H16O6. 2H2O
Exact mass: 998.4003
Mol weight: 999.11

Efficacy
Antischistosomal

Cross-references
CAS: 7232-51-1
PubChem: 47207042
LigandBox: D05361
